dlx5a (ZFIN:ZDB-GENE-990415-49)
Organism: Danio rerio
Type: Gene Ontology causal activity model

Annotated activities:
- dlx5a acts causally upstream of or within fin morphogenesis [PMID 24278401]
- dlx5a acts causally upstream of or within neural tube formation [PMID 30889190]
- dlx5a acts causally upstream of or within olfactory placode morphogenesis [PMID 24427155]
- dlx5a acts causally upstream of or within medial fin morphogenesis [PMID 24858471]
- dlx5a acts causally upstream of or within olfactory nerve formation [PMID 24427155]
- dlx5a acts causally upstream of or within cartilage development [PMID 16678149]
- dlx5a acts causally upstream of or within response to mechanical stimulus [PMID 23632157]
- dlx5a acts causally upstream of or within embryonic viscerocranium morphogenesis [PMID 20573696]
- dlx5a acts causally upstream of or within pectoral fin development [PMID 24858471]